Pathway figure: Beta Adrenergic Receptors in Keratinocytes
Paper: Beta Adrenergic Receptors in Keratinocytes. Raja K. Sivamani, et al. Dermatol Clin. ;25(4):643-x. PMC2169297, F2
Candidate Homo sapiens genes, from OCR of the figure and alias matching: MAOA, COMT

Caption: The solid arrows represent the normal pathway in the synthesis of norepinephrine and epinephrine from L-phenylalanine. The dashed arrows represent how this pathway is modulated in atopic dermatitis and vitiligo except that epidermal increases in the level COMT and MAO-A have only been shown for atopic dermatitis.
